Kinase: Ptk2b (PTK2 protein tyrosine kinase 2 beta)
Organism: Mus musculus
Source: PhosphoSitePlus kinase-substrate dataset
Notation: residue and position, then seven residues on each side, with modifiable residues in lower case

Substrates (7):
- Asap1 (ArfGAP with SH3 domain, ankyrin repeat and PH domain1): Y308 PKEVGGLyVASRANS (in vitro, human kinase); Y782 RDKQRLSyGAFTNQI (in vitro, human kinase); Y308 PKEVGGLyVASRANS (in vivo and in vitro)
- Pxn (paxillin): Y31 FLsEEPPysyPTGNH (in vivo)
- Nos3 (nitric oxide synthase 3, endothelial cell): Y656 FGLGSRAyPHFCAFA in Flavodoxin_1 (in vivo, human kinase)
- Atg3 (autophagy related 3): Y203 QTRTYDLyITYDkYY in Autophagy_act_C (in vivo, human kinase)
- Tbk1 (TANK-binding kinase 1): Y179 sLYGTEEyLHPDMYE in Pkinase (in vivo and in vitro)
- Ikbkb (inhibitor of kappaB kinase beta): Y188 sFVGTLQyLAPELLE in Pkinase (in vivo and in vitro); Y199 ELLEQQKyTVTVDYW in Pkinase (in vivo and in vitro)
- Ptk2b (PTK2 protein tyrosine kinase 2 beta): Y402 CSIESDIyAEIPDET (in vivo, human kinase); Y402 CSIESDIyAEIPDET (in vivo and in vitro)
